MNXR116814: reaction in the MetaNetX namespace

Reaction: N(1),N(5),N(10)-tris[(E)-feruloyl]spermidine (MNXM1370656) + 3 a reduced flavin (MNXM728238) + 3 O2 (MNXM735438) = N(1),N(5),N(10)-tris[(E)-5-hydroxyferuloyl]spermidine (MNXM1372239) + 3 an oxidized flavin (MNXM729100) + 3 H2O (WATER)
Not balanced or not checked.
EC numbers: 1.14.14

The same reaction in each source database:
- MetaCyc RXN-11262: triferuloyl spermidine + 3 dioxygen + 3 a reduced [NADPH-hemoprotein reductase] => trihydroxyferuloyl spermidine + 3 H2O + 3 an oxidized [NADPH-hemoprotein reductase]
